A biochemical reaction

Equation:
ATP + Guanidinoacetate <=> ADP + Phosphoguanidinoacetate

Compounds:
* ATP (C00002, C10H16N5O13P3)
* ADP (C00008, C10H15N5O10P2)
* Guanidinoacetate (C00581, C3H7N3O2)
* Phosphoguanidinoacetate (C03166, C3H8N3O5P)

Substrate-product pairs:
* ATP / ADP (RC00002)
* Guanidinoacetate / Phosphoguanidinoacetate (RC00203)

Pathways:
* Arginine and proline metabolism (map00330)
* Metabolic pathways (map01100)

Name of this reaction: ATP:guanidoacetate N-phosphotransferase
KEGG reaction R02575

Enzymes:
* guanidinoacetate kinase (EC 2.7.3.1)

Cross-references:
* RHEA: 14148
